3-oxotetradecanedioyl-CoA (cpd40794) in ModelSEED biochemistry

formula C35H53N7O20P3S, charge -5; SMILES CC(C)(COP(=O)([O-])OP(=O)([O-])OC[C@H]1O[C@@H](n2cnc3c(N)ncnc32)[C@H](O)[C@@H]1OP(=O)([O-])[O-])[C@@H](O)C(=O)NCCC(=O)NCCSC(=O)CC(=O)CCCCCCCCCCC(=O)[O-]; InChIKey BBFDWYFIECYVAX-XIOMLZLPSA-I

Synonyms: 3'-phosphonatoadenosine 5'-{3-[(3R)-4-({3-[(2-{[13-carboxylato-3-oxotridecanoyl]sulfanyl}ethyl)amino]-3-oxopropyl}amino)-3-hydroxy-2,2-dimethyl-4-oxobutyl] diphosphate}; 3-ketotetradecanedioyl-CoA(5-); 3-ketotetradecanedioyl-coenzyme A(5-); 3-oxo-C14:0-DCA-CoA(5-); 3-oxotetradecanedioyl-coenzyme A(5-)

ChEBI 77041

Formed in:
- NAD + (3S)-hydroxytetradecanedioyl-CoA <=> NADH + H+ + 3-oxotetradecanedioyl-CoA (rxn51124)
Consumed in:
- CoA + 3-oxotetradecanedioyl-CoA <=> Acetyl-CoA + dodecanedioyl-CoA (rxn51153)